Metabolism and Physiological Effects of Indoxyl glucuronide (SMP0123239, PW124589)

Organism: Homo sapiens
Category: Metabolite Pathway / Metabolic

Description:
Indoxyl glucuronide is an indole compound that is formed through gut microbial metabolism from dietary tryptophan and a glucuronidation reaction in liver hepatic cells. After being transported into gut microbes, tryptophan undergoes a reaction with the enzyme tryptophanase to form indole. Indole that is produced from the gut microbes then enters systemic circulation. Ultimately it undergoes a reaction in a liver hepatocyte through a glucuronosyltransferase enzyme to form Indoxyl glucuronide. When this compound returns back into systemic circulation it is shown to be a major uremic toxin through high levels of retention. Indoxyl glucuronide is shown to cause a reduction in Erythropoetin production which ultimately results in renal anemia.

Proteins:
UDP-glucuronosyltransferase 1-6 (UGT1A6, P19224); Low affinity tryptophan permease; Tryptophanase

Genes in the diagram:
acrE

Compounds and other labels in the diagram:
Ammonia; Indole; Indoxyl; Indoxyl glucuronide ; L-Tryptophan; Protein; Pyruvate; Water

References:
PMID 26041783, PMID 6268608, PMID 2502187, PMID 7686882, PMID 2022620, PMID 9278503